Pathway figure: Synthesis of complex sphingolipids glucosylceramide (GlcCer) and inositol containing sphingolipids (e.g. IPCs, and MIPC) in fungi
Paper: Targeting ceramide synthases for the development of new antifungals. Deveney Dasilva, et al. Structure. 2025 Sep 04;33(9). PMC12354259, F8

Caption: GlcCer pathway is required for fungal growth at neutral/alkaline pH. Whereas the inositol containing sphingolipids are required for fungal growth at acidic pH. Accumulation of sphingoid bases, such as dihydrosphingosine and/or phytosphingosine is not tolerated and leads to fungal death
